Ganglioside GD1b (d18:1(4E))
============================

SwissLipids class SLM:000489919.
Abbreviation: GD1b(d18:1(4E))
Synonyms: beta-D-galactosyl-(1->3)-N-acetyl-beta-D-galactosaminyl-(1->4)-[alpha-N-acetylneuraminosyl-(2->8)-alpha-N-acetylneuraminosyl-(2->3)]-beta-D-galactosyl-(1->4)-beta-D-glucosyl-(1<->1')-ceramide | beta-D-galactosyl-(1->3)-N-acetyl-beta-D-galactosaminyl-(1->4)-[alpha-N-acetylneuraminosyl-(2->8)-alpha-N-acetylneuraminosyl-(2->3)]-beta-D-galactosyl-(1->4)-beta-D-glucosyl-(1<->1')-N-acyl-sphing-4-enine | Ganglioside GD1b (d18:1(4E))
Parent class: Ganglioside GD1b
Formula: C67H111N4O39R
SMILES: [C@@]1(O[C@]([C@@H]([C@H](C1)O)NC(C)=O)([C@@H]([C@@H](CO)O)O)[H])(C([O-])=O)O[C@@H]([C@H]([C@@]2(O[C@](O[C@H]3[C@H]([C@H](O[C@H]([C@@H]3O)O[C@@H]4[C@H](O[C@@H](OC[C@@H]([C@@H](/C=C/CCCCCCCCCCCCC)O)NC(=O)*)[C@@H]([C@H]4O)O)CO)CO)O[C@H]5[C@@H]([C@H]([C@@H](O)[C@H](O5)CO)O[C@@H]6O[C@@H]([C@@H]([C@@H]([C@H]6O)O)O)CO)NC(C)=O)(C[C@H](O)[C@H]2NC(=O)C)C([O-])=O)[H])O)CO
ChEBI: CHEBI:87785
Lipid structures in the class: 85
PMIDs: 10405317, 8375377, 9266697, 9312075